Polypeptide chain elongation in Clostridium perfringens (strain 13 / Type A)

Class: Protein biosynthesis

Member: Elongation factor P, gene efp (CPE1835), UniProt Q8XJC5
  Location: Cytoplasm
  Function: Involved in peptide bond synthesis. Stimulates efficient translation and peptide-bond synthesis on native or reconstituted 70S ribosomes in vitro. Probably functions indirectly by altering the affinity of the ribosome for aminoacyl-tRNA, thus increasing their reactivity as acceptors for peptidyl transferase.
  Evidence for the pathway: by sequence model
